# GLE1 (GLE1 RNA export mediator)

Organism: Homo sapiens
Source: PhosphoSitePlus regulatory sites

Modified sites with a known effect (5):
- S88 phosphorylation: QPSFVPKsPDASSAF | function: molecular association, regulation | protein binding: GLE1 (induced) | note: self-association stress granules' assembly and disassembly, DDX3-ATPase activity inhibited | PMID 30429220
- S92 phosphorylation: VPKSPDAsSAFSPAS | function: molecular association, regulation | protein binding: GLE1 (induced) | note: self-association stress granules' assembly and disassembly, DDX3-ATPase activity inhibited | PMID 30429220
- S93 phosphorylation: PKSPDASsAFSPASP | function: molecular association, regulation | protein binding: GLE1 (induced) | note: self-association stress granules' assembly and disassembly, DDX3-ATPase activity inhibited | PMID 30429220
- S99 phosphorylation: SSAFSPAsPATPNGT | function: molecular association, regulation | protein binding: GLE1 (induced) | note: self-association stress granules' assembly and disassembly, DDX3-ATPase activity inhibited | PMID 30429220
- T102 phosphorylation: FSPASPAtPNGTKGK | function: molecular association, regulation | protein binding: GLE1 (induced) | note: self-association stress granules' assembly and disassembly, DDX3-ATPase activity inhibited | PMID 30429220

Protein type: Karyopherin; Nuclear export
UniProt: Q53GS7
